KEGG pathway: Glycosphingolipid biosynthesis - lacto and neolacto series

54 reactions in ModelSEED biochemistry, ordered through shared intermediates.

1. rxn39566 | unnamed reaction | UDP-N-acetylglucosamine + LacCer <=> UDP + Lc3Cer
2. rxn39570 | unnamed reaction | UDP-galactose + Lc3Cer <=> UDP + Lc4Cer
3. rxn31293 | galactoside 2-alpha-L-fucosyltransferase / xyloglucan alpha-(1,2)-fucosyltransferase (FUT1) (FT1) | GDP-L-fucose + Lc4Cer <=> GDP + IV2Fuc-nLc4Cer | EC 2.4.1.69
4. rxn39591 | unnamed reaction | UDP-galactose + IV2Fuc-nLc4Cer <=> UDP + Type II B antigen
5. rxn31294 | galactoside 2-alpha-L-fucosyltransferase / xyloglucan alpha-(1,2)-fucosyltransferase (FUT1) (FT1) | GDP-L-fucose + nLc5Cer <=> GDP + Type II B antigen | EC 2.4.1.-
6. rxn31296 | galactoside 2-alpha-L-fucosyltransferase / xyloglucan alpha-(1,2)-fucosyltransferase (FUT1) (FT1) | GDP-L-fucose + nLc6Cer <=> GDP + VI2Fuc-nLc6 | EC 2.4.1.69
7. rxn39600 | unnamed reaction | GDP-L-fucose + VI2Fuc-nLc6 <=> GDP + (Gal)3(Glc)1(GlcNAc)2(LFuc)2(Cer)1
8. rxn39660 | unnamed reaction | GDP-L-fucose + (Gal)3(Glc)1(GlcNAc)2(LFuc)2(Cer)1 <=> GDP + (Gal)3(Glc)1(GlcNAc)2(LFuc)3(Cer)1
9. rxn31298 | galactoside 2-alpha-L-fucosyltransferase / xyloglucan alpha-(1,2)-fucosyltransferase (FUT1) (FT1) | GDP-L-fucose + iso-nLc8Cer <=> GDP + Monofucosyllactoisooctaosylceramide | EC 2.4.1.69
10. rxn31496 | R_R06086_c | GDP-L-fucose + Monofucosyllactoisooctaosylceramide <=> GDP + (Gal)4(Glc)1(GlcNAc)3(LFuc)2(Cer)1
11. rxn31301 | galactoside 2-alpha-L-fucosyltransferase / xyloglucan alpha-(1,2)-fucosyltransferase (FUT1) (FT1) | GDP-L-fucose + Lc4Cer <=> GDP + IV2Fuc-Lc4Cer | EC 2.4.1.69
12. rxn39627 | unnamed reaction | GDP-L-fucose + IV2Fuc-Lc4Cer <=> GDP + IV2Fuc,III4Fuc-Lc4Cer
13. rxn31494 | R_R06031_c | GDP-L-fucose + (Gal)3(GalNAc)1(Glc)1(GlcNAc)1(LFuc)1(Cer)1 <=> GDP + Type IIIH glycolipid
14. rxn39647 | unnamed reaction | UDP-N-acetyl-D-galactosamine + Type IIIH glycolipid <=> UDP + Type IIIA glycolipid
15. rxn31495 | R_R06041_c | GDP-L-fucose + (Gal)4(GalNAc)1(Glc)1(GlcNAc)2(LFuc)1(Cer)1 <=> GDP + (Gal)4(GalNAc)1(Glc)1(GlcNAc)2(LFuc)2(Cer)1
16. rxn39644 | unnamed reaction | UDP-N-acetyl-D-galactosamine + (Gal)4(GalNAc)1(Glc)1(GlcNAc)2(LFuc)2(Cer)1 <=> UDP + Type IIIAb
17. rxn31497 | R_Galactoside_alpha_1_2_L_fucosyltransferase | GDP-L-fucose + (Gal)3(Glc)1(GlcNAc)1(Cer)1 <=> GDP + Type IB glycolipid
18. rxn39628 | unnamed reaction | GDP-L-fucose + Type IB glycolipid <=> GDP + (Gal)3(Glc)1(GlcNAc)1(LFuc)2(Cer)1
19. rxn39568 | unnamed reaction | UDP-N-acetylglucosamine + nLc6Cer <=> UDP + nLc7Cer
20. rxn39606 | unnamed reaction | UDP-galactose + nLc7Cer <=> UDP + nLc8Cer
21. rxn39596 | unnamed reaction | GDP-L-fucose + nLc8Cer <=> GDP + (Gal)4(Glc)1(GlcNAc)3(LFuc)1(Cer)1
22. rxn39658 | unnamed reaction | GDP-L-fucose + (Gal)4(Glc)1(GlcNAc)3(LFuc)1(Cer)1 <=> GDP + (Gal)4(Glc)1(GlcNAc)3(LFuc)2(Cer)1
23. rxn39659 | unnamed reaction | GDP-L-fucose + (Gal)4(Glc)1(GlcNAc)3(LFuc)2(Cer)1 <=> GDP + (Gal)4(Glc)1(GlcNAc)3(LFuc)3(Cer)1
24. rxn39569 | unnamed reaction | UDP-N-acetylglucosamine + Lc4Cer <=> UDP + nLc5Cer
25. rxn39593 | unnamed reaction | UDP-galactose + nLc5Cer <=> UDP + nLc6Cer
26. rxn39594 | unnamed reaction | CMP-N-acetylneuraminate + nLc6Cer <=> CMP + VI3NeuAc-nLc6Cer
27. rxn39571 | unnamed reaction | UDP-galactose + Lc4Cer <=> UDP + nLc5Cer
28. rxn39588 | unnamed reaction | UDP-galactose + (Gal)3(Glc)1(GlcNAc)3(Cer)1 <=> UDP + iso-nLc8Cer
29. rxn39602 | unnamed reaction | GDP-L-fucose + iso-nLc8Cer <=> GDP + Monofucosyllactoisooctaosylceramide
30. rxn39603 | unnamed reaction | GDP-L-fucose + Monofucosyllactoisooctaosylceramide <=> GDP + (Gal)4(Glc)1(GlcNAc)3(LFuc)2(Cer)1
31. rxn39589 | unnamed reaction | GDP-L-fucose + Lc4Cer <=> GDP + III3Fuc-nLc4Cer
32. rxn39590 | unnamed reaction | CMP-N-acetylneuraminate + Lc4Cer <=> CMP + Sialyl-3-paragloboside
33. rxn39592 | unnamed reaction | CMP-N-acetylneuraminate + Sialyl-3-paragloboside <=> CMP + 3',8'-LD1
34. rxn39595 | unnamed reaction | GDP-L-fucose + nLc6Cer <=> GDP + V3Fuc-nLc6Cer
35. rxn39657 | unnamed reaction | GDP-L-fucose + V3Fuc-nLc6Cer <=> GDP + V3Fuc,III3Fuc-nLc6Cer
36. rxn39599 | unnamed reaction | GDP-L-fucose + Sialyl-3-paragloboside <=> GDP + IV3NeuAc,III3Fuc-nLc4Cer
37. rxn39605 | unnamed reaction | GDP-L-fucose + IV2Fuc-nLc4Cer <=> GDP + III3,IV2Fuc-nLc4Cer
38. rxn39623 | unnamed reaction | CMP-N-acetylneuraminate + Lc4Cer <=> CMP + 3'-isoLM1
39. rxn39629 | unnamed reaction | GDP-L-fucose + 3'-isoLM1 <=> GDP + Fuc-3'-isoLM1
40. rxn39624 | unnamed reaction | GDP-L-fucose + Lc4Cer <=> GDP + Fuc-Lc4Cer
41. rxn39626 | unnamed reaction | GDP-L-fucose + Type IA glycolipid <=> GDP + (Gal)2(GalNAc)1(Glc)1(GlcNAc)1(LFuc)2(Cer)1
42. rxn39630 | unnamed reaction | UDP-N-acetyl-D-galactosamine + IV2Fuc-Lc4Cer <=> UDP + Type IA glycolipid
43. rxn39631 | unnamed reaction | UDP-galactose + IV2Fuc-Lc4Cer <=> UDP + Type IB glycolipid
44. rxn39632 | unnamed reaction | UDP-galactose + Lc4Cer <=> UDP + (Gal)3(Glc)1(GlcNAc)1(Cer)1
45. rxn39640 | unnamed reaction | UDP-N-acetyl-D-galactosamine + IV2Fuc-nLc4Cer <=> UDP + Type II A antigen
46. rxn39648 | unnamed reaction | UDP-galactose + Type II A antigen <=> UDP + (Gal)3(GalNAc)1(Glc)1(GlcNAc)1(LFuc)1(Cer)1
47. rxn39642 | unnamed reaction | UDP-N-acetylglucosamine + nLc6Cer <=> UDP + (Gal)3(Glc)1(GlcNAc)3(Cer)1
48. rxn39643 | unnamed reaction | UDP-galactose + VI2Fuc-nLc6 <=> UDP + (Gal)4(Glc)1(GlcNAc)2(LFuc)1(Cer)1
49. rxn39645 | unnamed reaction | UDP-galactose + (Gal)3(GalNAc)1(Glc)1(GlcNAc)2(LFuc)1(Cer)1 <=> UDP + (Gal)4(GalNAc)1(Glc)1(GlcNAc)2(LFuc)1(Cer)1
50. rxn39646 | unnamed reaction | UDP-N-acetyl-D-galactosamine + VI2Fuc-nLc6 <=> UDP + (Gal)3(GalNAc)1(Glc)1(GlcNAc)2(LFuc)1(Cer)1
51. rxn39655 | unnamed reaction | CMP-N-acetylneuraminate + Lc4Cer <=> CMP + Sialyl-6-paragloboside
52. rxn39656 | unnamed reaction | CMP-N-acetylneuraminate + nLc6Cer <=> CMP + VI6NeuAc-nLc6Cer
53. rxn39661 | unnamed reaction | GDP-L-fucose + nLc6Cer <=> GDP + III3Fuc-nLc6Cer
54. rxn39663 | unnamed reaction | CMP-N-acetylneuraminate + V3Fuc-nLc6Cer <=> CMP + (Gal)3(Glc)1(GlcNAc)2(LFuc)1(Neu5Ac)1(Cer)1